EC 1.13.11.4: gentisate 1,2-dioxygenase

Other names: gentisate oxygenase; gentisic acid oxidase
Class: Oxidoreductases (EC 1.-.-.-) > Acting on single donors with incorporation of molecular oxygen (oxygenases). The oxygen incorporated need not be derived from O2 (EC 1.13.-.-) > With incorporation of two atoms of oxygen (EC 1.13.11.-)
Reaction catalysed:
- 2,5-dihydroxybenzoate + O2 = 3-maleylpyruvate + H(+)
Rhea reactions: 2,5-dihydroxybenzoate + O2 = 3-maleylpyruvate + H(+) (RHEA:18237)
Comments:
- Formerly EC 1.13.1.4 and EC 1.99.2.4.
Cofactors recorded on its proteins: Fe(2+) (2)
Pathways recorded on its proteins:
- Aromatic compound metabolism; naphthalene degradation (2)

Swiss-Prot proteins (5 in 4 organisms):
- Aquipseudomonas alcaligenes (Pseudomonas alcaligenes): xlnE (Q9S3U6), hbzE (Q0QFQ2)
- Haloferax sp: gdoA (Q330M9)
- Ralstonia sp: nagI (O86041)
- Streptomyces sp: sdgD (Q7X284)
